AMPK Regulation of mTORC1 and Autophagy
The Role of Mammalian Target of Rapamycin (mTOR) and Adenosine Monophosphate-Activated Protein Kinase (AMPK) Signaling in Skeletal Muscle Hypertrophy: A Literature Review With Implications for Health and Disease. Alexander Muacevic, et al. Cureus. 2025 Nov 3;17(11). PMC12675965, F5

AMPK serves as a master regulator of cellular energy balance by sensing energy stress and activating catabolic pathways. Under conditions of low energy availability, AMPK promotes autophagy by upregulating TSC2, an upstream inhibitor of mTORC1, and by directly phosphorylating Raptor, a key mTORC1 subunit. Through these mechanisms, AMPK suppresses mTORC1 activity, thereby limiting cell growth and reducing the biosynthesis of proteins, lipids, and nucleotides. This shift conserves energy while maintaining cellular homeostasis. Image credits: Figure created by the author using information from [1,2].
